Organism: Cereibacter sphaeroides (strain KD131 / KCTC 12085) (Rhodobacter sphaeroides)

Sub-pathway: isopentenyl diphosphate from 1-deoxy-D-xylulose 5-phosphate
Step 1 of 6: 1-deoxy-D-xylulose 5-phosphate reductoisomerase, gene dxr (RSKD131_1025), UniProt B9KRU3, EC 1.1.1.267
  1-deoxy-D-xylulose 5-phosphate + NADPH + H(+) => 2-C-methyl-D-erythritol 4-phosphate + NADP(+) [RHEA:13717]
  Cofactors: Mg(2+), Mn(2+)
  Evidence for the pathway: by sequence model
Step 2 of 6: 2-C-methyl-D-erythritol 4-phosphate cytidylyltransferase, gene ispD (RSKD131_1125), UniProt B9KSH8, EC 2.7.7.60
  2-C-methyl-D-erythritol 4-phosphate + CTP + H(+) = 4-CDP-2-C-methyl-D-erythritol + diphosphate [RHEA:13429]
  Evidence for the pathway: by sequence model
Step 3 of 6: 4-diphosphocytidyl-2-C-methyl-D-erythritol kinase, gene ispE (RSKD131_0082), UniProt B9KLF9, EC 2.7.1.148
  4-CDP-2-C-methyl-D-erythritol + ATP = 4-CDP-2-C-methyl-D-erythritol 2-phosphate + ADP + H(+) [RHEA:18437]
  Evidence for the pathway: by sequence model
Step 4 of 6: 2-C-methyl-D-erythritol 2,4-cyclodiphosphate synthase, gene ispF (RSKD131_1126), UniProt B9KSH9, EC 4.6.1.12
  4-CDP-2-C-methyl-D-erythritol 2-phosphate = 2-C-methyl-D-erythritol 2,4-cyclic diphosphate + CMP [RHEA:23864]
  Cofactors: a divalent metal cation
  Function: Involved in the biosynthesis of isopentenyl diphosphate (IPP) and dimethylallyl diphosphate (DMAPP), two major building blocks of isoprenoid compounds. Catalyzes the conversion of 4-diphosphocytidyl-2-C-methyl-D-erythritol 2-phosphate (CDP-ME2P) to 2-C-methyl-D-erythritol 2,4-cyclodiphosphate (ME-CPP) with a corresponding release of cytidine 5-monophosphate (CMP).
  Evidence for the pathway: by sequence model

Pathway: isopentenyl diphosphate biosynthesis via DXP pathway (isoprenoid biosynthesis) in Cereibacter sphaeroides (strain KD131 / KCTC 12085) (Rhodobacter sphaeroides).
